OR10S1 (Homo sapiens): relations recorded in Comparative Toxicogenomics Database
Gene-to-gene relations here were derived automatically, often by joining two papers through a shared chemical. They need not mean that one gene acts on the other.

OR10S1 is affected by 2-palmitoylglycerol [PMID 37199045]; CGP 52608 [PMID 28238834]; benzo[a]pyrene [PMID 27901495]; sodium arsenite [PMID 34032870].
OR10S1 is in a complex with RORA.